Pathway figure: Schematic depiction of the signal transduction events occurring in microglia following P2X7 receptor activation
Paper: P2X7 Receptors in Neurological and Cardiovascular Disorders. Stephen D. Skaper, et al. Cardiovasc Psychiatry Neurol. 2009;2009:861324. PMC2794459, F3

Caption: Schematic depiction of the signal transduction events occurring in microglia following P2X7 receptor activation. Extracellular calcium influx triggered by activation of ionotropic P2X7 receptors leads to activation of calcineurin and dephosphorylation/activation of NFAT (nuclear factor of activated T cells). P2X7 receptor activation also results in activation of phospholipases A2 and D (PLA2, PLD), as well as tyrosine phosphorylation (P-Tyr) and activation of mitogen-activated protein kinase (MAPK) pathway proteins (MAPK kinase, MEK; extracellular signal-regulated kinase, ERK). The latter can then influence the activity of transcription factors like NF-κB (nuclear factor-κB), CREB (cyclic AMP response element (CRE)-binding protein), and AP-1 (activator protein-1) which upregulate expression of pro-inflammatory genes, such as cyclooxgenase-2 (COX-2) and inducible nitric oxide synthase (iNOS). Activation of P2X7 receptors also leads to p38 MAPK activation with consequent phosphorylation/activation of CREB. Broken lines indicate multistep pathways.
